UQCRC2: innate immunity interactions
Curated in InnateDB. Organism: Homo sapiens.

- ADRB2 interacts with UQCRC2 (physical association). coimmunoprecipitation, epithelial cell, embryonic kidney cell line, PMID 23798571; affinity chromatography technology, PMID 23798571
- UQCRC2 interacts with NLRX1 (physical association). anti tag coimmunoprecipitation, kidney cell line, PMID 19692591